eukaryotic translation elongation factor 1 epsilon-1
KEGG ortholog K15439
Symbol: EEF1E1, AIMP3

## Functional classification
  KEGG Orthology (KO) > Brite Hierarchies > Protein families: genetic information processing > Transfer RNA biogenesis
  Transfer RNA biogenesis > Eukaryotic type > Aminoacyl-tRNA synthetases (AARSs) > Multi-aminoacyl-tRNA synthetase complex (MSC)

## Genes in model organisms
  Homo sapiens (human): EEF1E1
  Mus musculus (house mouse): Eef1e1
  Drosophila melanogaster (fruit fly): AIMP3
  Rattus norvegicus (rat): Eef1e1
  Danio rerio (zebrafish): eef1e1

## References
  Park BJ et al. The haploinsufficient tumor suppressor p18 upregulates p53 via interactions with ATM/ATR. Cell 120:209-21 (2005) doi:10.1016/j.cell.2004.11.054
